Durapatite
Homo sapiens, Comparative Toxicogenomics Database, MeSH D017886

Durapatite results in increased secretion of protein:
- IL1B, IL6, TNF (PMID 11518271)

Durapatite results in increased expression of mRNA:
- IL6 (PMID 11518271)
